12-Keto-LTB4 (cpd03538) in ModelSEED biochemistry

formula C20H29O4, charge -1, mass 333.0; SMILES CCCCC/C=C\CC(=O)/C=C/C=C/C=C\[C@@H](O)CCCC(=O)[O-]; InChIKey SJVWVCVZWMJXOK-NOJHDUNKSA-M

Synonyms: (5S,6Z,8E,10E,14Z)-5-hydroxy-12-oxoicosa-6,8,10,14-tetraenoate; 12-Keto-leukotriene B4; 12-dehydro-leukotriene B4; 12-dehydroleukotriene B4(1-); 12-keto-leukotriene B4; 12-oxo-LTB4; 12-oxo-leukotriene B4; 5(S)-hydroxy-12-oxo-(6Z,8E,10E,14Z)-eicosatetraenoate

KEGG C05949; MetaCyc CPD-24714; ChEBI 133309

Formed in:
- NAD + Leukotriene B4 <=> NADH + H+ + 12-Keto-LTB4 (rxn02724)
- NADP + Leukotriene B4 <=> NADPH + H+ + 12-Keto-LTB4 (rxn02725)
Consumed in:
- NADH + H+ + 12-Keto-LTB4 => NAD + 12-oxo-(5S)-hydroxy-(6Z,8E,14Z)-eicosatrienoate (rxn53310)